Reactive Oxygen Species
Eriocheir sinensis, Comparative Toxicogenomics Database, MeSH D017382

Effects on cell and tissue processes:
- [cyanoginosin LR affects reactive oxygen species metabolic process] which results in increased abundance of Reactive Oxygen Species, in Hepatopancreas (PMID 33977345)
